Regulon: OxyR regulon
Organism: Escherichia coli K-12 MG1655
Source: RegulonDB 14.5
Regulator type: transcription factor
Targets: 45 genes (32 activated, 12 repressed, 1 both)
Site symmetry: inverted-repeat
Sequences: binding site in capitals, flanks in lower case
OxyR, "oxidative stress regulator," is the transcriptional dual regulator for the expression of antioxidant genes in response to oxidative stress, in particular, elevated levels of hydrogen peroxide. The OxyR regulon includes genes involved in peroxide metabolism, redox balance, and peroxide protection by, for example, manganese uptake . Moreover, OxyR activates the synthesis of the small, noncoding oxyS RNA. This allows OxyR to regulate as many as 40 additional gene products indirectly by affecting mRNA stability or translation efficiency . OxyR acts as a repressor for its own synthesis in both the oxidized and reduced forms . Accordingly, point mutations observed in oxyR as a result of adaptive evolution under high iron conditions lead to increased expression levels of OxyR-regulated genes, also termed the OxyR i-modulon . For more information on i-modulons, see .
Encoded by: oxyR
Also called: Mor; MomR; OxyR; bifunctional regulatory protein sensor for oxidative stress
Active forms: OxyR

Regulated transcription units and genes:
- fhuF (promoter fhuFp1, sigma70): fhuF, ferric-siderophore reductase FhuF
    repressor, site ctctttcattGATAATGATAACCAATAtcatatgata at -83.0 from the transcription start; strong evidence (a person inferred or reviewed a computer inference of sequence function based on similarity to a consensus sequence.; binding of purified proteins; gene expression analysis). PMID 11443092
    repressor, site aatcccttgcTATCGGGTAAACCTATCgctatgatta at -21.0 from the transcription start; confirmed evidence (a person inferred or reviewed a computer inference of sequence function based on similarity to a consensus sequence.; binding of purified proteins; inferred by a human based on computational evidence; chip-exo evidence used in manual assertion; high-throughput rna-seq evidence; high-throughput dna affinity purification (dap) sequencing). PMID 11443092, 26279566, 34824476
    repressor, site ctatcgctatGATTAGCAATCATTATCatttagatta at 2.0 from the transcription start; confirmed evidence (a person inferred or reviewed a computer inference of sequence function based on similarity to a consensus sequence.; binding of purified proteins; inferred by a human based on computational evidence; chip-exo evidence used in manual assertion; gene expression analysis; high-throughput rna-seq evidence; high-throughput dna affinity purification (dap) sequencing). PMID 11443092, 26279566, 34824476
    repressor, site gtacgttgcaACATGATTTCATCTCTTtcattgataa at -105.0 from the transcription start; strong evidence (a person inferred or reviewed a computer inference of sequence function based on similarity to a consensus sequence.; binding of purified proteins; gene expression analysis). PMID 11443092
- mntH (promoter mntHp, sigma70): mntH, Mn(2+):H(+) symporter
    activator, site ctatcagagaAATCACCACAATCCATTtaaatgaatt at -54.0 from the transcription start; strong evidence (automated inference based on similarity to consensus sequences; site mutation; gene expression analysis; high-throughput dna affinity purification (dap) sequencing). PMID 12029030, 19400769, 34824476
    activator, site ttttcgtagtCATAATCCTGGTCTATCagagaaatca at -76.0 from the transcription start; confirmed evidence (a person inferred or reviewed a computer inference of sequence function based on similarity to a consensus sequence.; site mutation; inferred by a human based on computational evidence; chip-exo evidence used in manual assertion; gene expression analysis; high-throughput rna-seq evidence; high-throughput dna affinity purification (dap) sequencing). PMID 12029030, 19400769, 26279566, 34824476
- None (promoter dsbGp): dsbG, protein sulfenic acid reductase and chaperone DsbG
    activator, site ttatcaaatcGATAAGTTTTACCTTACaaccttcgta at -55.0 from the transcription start; strong evidence (a person inferred or reviewed a computer inference of sequence function based on similarity to a consensus sequence.; binding of purified proteins; gene expression analysis; high-throughput dna affinity purification (dap) sequencing). PMID 11443092, 34824476, 1730735, 2693740, 8087856
    activator, site cgattcggctAATGCGTTTCCATTATCaaatcgataa at -77.0 from the transcription start; strong evidence (a person inferred or reviewed a computer inference of sequence function based on similarity to a consensus sequence.; binding of purified proteins; gene expression analysis; high-throughput dna affinity purification (dap) sequencing). PMID 11443092, 2183352, 34824476, 1730735, 2693740, 8087856
- ahpCF (promoter ahpCp2, sigma70): ahpC, alkyl hydroperoxide reductase, AhpC component; ahpF, alkyl hydroperoxide reductase, AhpF component
    activator, site aaagtcgagtAAAAGGCATAACCTATCactgtcatag at -76.0 from the transcription start; strong evidence (a person inferred or reviewed a computer inference of sequence function based on similarity to a consensus sequence.; binding of purified proteins; gene expression analysis; high-throughput dna affinity purification (dap) sequencing). PMID 11443092, 34824476
    activator, site tatcactgtcATAGGTAAGAGCTTAGAtcaggtgatt at -53.0 from the transcription start; confirmed evidence (a person inferred or reviewed a computer inference of sequence function based on similarity to a consensus sequence.; binding of purified proteins; inferred by a human based on computational evidence; chip-seq evidence used in manual assertion; gene expression analysis; high-throughput rna-seq evidence; high-throughput dna affinity purification (dap) sequencing). PMID 11443092, 26279566, 34824476
- hemH (promoter hemHp, sigma70): hemH, ferrochelatase
    activator, site ctattcctttTTCTGATTTGACCTCTCacagcaatta at -55.0 from the transcription start; strong evidence (binding of purified proteins; gene expression analysis; high-throughput dna affinity purification (dap) sequencing). PMID 11443091, 25664592, 34824476
    activator, site ctctcacagcAATTAGTTCTTCTTCCTcacttttccg at -33.0 from the transcription start; strong evidence (binding of purified proteins; gene expression analysis; high-throughput dna affinity purification (dap) sequencing). PMID 11443091, 25664592, 34824476
- sufABCDSE (promoter sufAp, sigma70): sufA, iron-sulfur cluster insertion protein SufA; sufB, Fe-S cluster scaffold complex subunit SufB; sufC, Fe-S cluster scaffold complex subunit SufC; sufD, Fe-S cluster scaffold complex subunit SufD; sufS, L-cysteine desulfurase; sufE, sulfur carrier protein SufE
    activator, site tctgaacgctGCACTTTTTTACCTATCtcttaaatag at -232.0 from the transcription start; confirmed evidence (binding of purified proteins; inferred by a human based on computational evidence; chip-seq evidence used in manual assertion; gene expression analysis; high-throughput rna-seq evidence; high-throughput dna affinity purification (dap) sequencing). PMID 11443091, 15009899, 15101990, 16824106, 21143317, 26279566, 32415118, 34824476
    activator, site ctatctcttaAATAGTCATTTTCAATAcaactttttc at -210.0 from the transcription start; confirmed evidence (binding of purified proteins; site mutation; gene expression analysis; high-throughput dna affinity purification (dap) sequencing). PMID 11443091, 15009899, 15101990, 16824106, 21143317, 32415118, 34824476
- uxuAB (promoter uxuAp, sigma70): uxuA, D-mannonate dehydratase; uxuB, D-mannonate oxidoreductase
    repressor, site caatttcagaATTCGGGTTGACATGTCttaccaaaag at -32.0 from the transcription start; weak evidence (a person inferred or reviewed a computer inference of sequence function based on similarity to a consensus sequence.; gene expression analysis). PMID 11443091
    repressor, site aaattcttgtGATGTGGTTAACCAATTtcagaattcg at -54.0 from the transcription start; weak evidence (a person inferred or reviewed a computer inference of sequence function based on similarity to a consensus sequence.; gene expression analysis). PMID 11443091
- gntP (promoter gntPp, sigma70): gntP, fructuronate transporter
    repressor, site cgaattctgaAATTGGTTAACCACATCacaagaattt at -130.0 from the transcription start; weak evidence (a person inferred or reviewed a computer inference of sequence function based on similarity to a consensus sequence.; gene expression analysis). PMID 11443091
    repressor, site cttttggtaaGACATGTCAACCCGAATtctgaaattg at -152.0 from the transcription start; weak evidence (a person inferred or reviewed a computer inference of sequence function based on similarity to a consensus sequence.; gene expression analysis). PMID 11443091
- grxA (promoter grxAp): grxA, reduced glutaredoxin 1
    activator, site gtttaacagtTATAGCTTTTAGCAATTaatgcaacag at -66.0 from the transcription start; confirmed evidence (a person inferred or reviewed a computer inference of sequence function based on similarity to a consensus sequence.; inferred by a human based on computational evidence; chip-exo evidence used in manual assertion; binding of purified proteins; gene expression analysis; high-throughput rna-seq evidence; high-throughput dna affinity purification (dap) sequencing). PMID 11443091, 26279566, 9294462, 34824476
    activator, site tcattacaggCATAAATCTATGAGGAGagaaataatg at 8.0 from the transcription start; strong evidence (inferred by a human based on computational evidence; chip-chip evidence used in manual assertion; high-throughput rna-seq evidence). PMID 26279566
    activator, site caattaatgcAACAGGTTAAACCTACTttcagcgaat at -44.0 from the transcription start; strong evidence (a person inferred or reviewed a computer inference of sequence function based on similarity to a consensus sequence.; binding of purified proteins; gene expression analysis; high-throughput dna affinity purification (dap) sequencing). PMID 11443091, 9294462, 34824476
- ybjC-nfsA-rimK-ybjN (promoter ybjCp, sigma70): ybjC, DUF1418 domain-containing protein YbjC; nfsA, NADPH-dependent nitro/quinone reductase NfsA; rimK, ribosomal protein S6 modification protein; ybjN, protein YbjN
    repressor, site ctgttgcattAATTGCTAAAAGCTATAactgttaaac at -50.0 from the transcription start; confirmed evidence (a person inferred or reviewed a computer inference of sequence function based on similarity to a consensus sequence.; inferred by a human based on computational evidence; chip-exo evidence used in manual assertion; binding of purified proteins; gene expression analysis; high-throughput rna-seq evidence; high-throughput dna affinity purification (dap) sequencing). PMID 11443091, 26279566, 9294462, 34824476
    repressor, site attcgctgaaAGTAGGTTTAACCTGTTgcattaattg at -72.0 from the transcription start; strong evidence (a person inferred or reviewed a computer inference of sequence function based on similarity to a consensus sequence.; binding of purified proteins; gene expression analysis; high-throughput dna affinity purification (dap) sequencing). PMID 11443091, 9294462, 34824476
- ahpCF (promoter ahpCp1, sigma70): ahpC, alkyl hydroperoxide reductase, AhpC component; ahpF, alkyl hydroperoxide reductase, AhpF component
    activator, site tacgaaggttGTAAGGTAAAACTTATCgatttgataa at -66.0 from the transcription start; strong evidence (a person inferred or reviewed a computer inference of sequence function based on similarity to a consensus sequence.; binding of purified proteins; gene expression analysis; high-throughput dna affinity purification (dap) sequencing). PMID 11443092, 1730735, 17906139, 2693740, 8087856, 34824476
    activator, site ttatcgatttGATAATGGAAACGCATTagccgaatcg at -44.0 from the transcription start; strong evidence (a person inferred or reviewed a computer inference of sequence function based on similarity to a consensus sequence.; binding of purified proteins; gene expression analysis; high-throughput dna affinity purification (dap) sequencing). PMID 11443092, 1730735, 17906139, 2183352, 2693740, 8087856, 34824476
- uof-fur (promoter uofp): uof, RyhB-regulated fur leader peptide; fur, DNA-binding transcriptional dual regulator Fur
    activator, site caatcaaaatAATTGCTACAAATTTGTaacttttgct at -40.0 from the transcription start; strong evidence (a person inferred or reviewed a computer inference of sequence function based on similarity to a consensus sequence.; binding of purified proteins; gene expression analysis; high-throughput dna affinity purification (dap) sequencing). PMID 10419964, 34824476
    activator, site acgccgtattAATAGATAATGCCAATCaaaataattg at -62.0 from the transcription start; confirmed evidence (a person inferred or reviewed a computer inference of sequence function based on similarity to a consensus sequence.; binding of purified proteins; inferred by a human based on computational evidence; chip-exo evidence used in manual assertion; gene expression analysis; high-throughput rna-seq evidence; high-throughput dna affinity purification (dap) sequencing). PMID 10419964, 26279566, 34824476
- dps (promoter dpsp, sigma70): dps, DNA protection during starvation protein
    activator, site ttgtttttcaCGCTTGTTACCACTATTagtgtgatag at -66.0 from the transcription start; weak evidence (a person inferred or reviewed a computer inference of sequence function based on similarity to a consensus sequence.; high-throughput dna affinity purification (dap) sequencing). PMID 34824476, 7984106
    activator, site tagcggaacaCATAGCCGGTGCTATACttaatctcgt at -17.0 from the transcription start; strong evidence (inferred by a human based on computational evidence; chip-exo evidence used in manual assertion; high-throughput rna-seq evidence). PMID 26279566
    activator, site ctattagtgtGATAGGAACAGCCAGAAtagcggaaca at -44.0 from the transcription start; weak evidence (a person inferred or reviewed a computer inference of sequence function based on similarity to a consensus sequence.; high-throughput dna affinity purification (dap) sequencing). PMID 34824476, 7984106
- isrC-flu (promoter flup, sigma70): isrC, CP4-44 prophage; small RNA IsrC; flu, CP4-44 prophage; self recognizing antigen 43 (Ag43) autotransporter
    repressor, site caataatagaATAAAACGATCAATATCtattttatcg at 2.0 from the transcription start; confirmed evidence (binding of purified proteins; site mutation; a person inferred or reviewed a computer inference of sequence function based on similarity to a consensus sequence.; gene expression analysis; high-throughput dna affinity purification (dap) sequencing). PMID 10094691, 10692164, 11972787, 12029051, 12644490, 34824476
    repressor, site actgtctctcTTGTCCGTGCAATAGCTcaataataga at -26.0 from the transcription start; strong evidence (inferred by a human based on computational evidence; chip-exo evidence used in manual assertion; high-throughput rna-seq evidence). PMID 26279566
    repressor, site atatctatttTATCGATCGTTTATATCgatcgataag at 24.0 from the transcription start; confirmed evidence (binding of purified proteins; site mutation; a person inferred or reviewed a computer inference of sequence function based on similarity to a consensus sequence.; inferred by a human based on computational evidence; chip-exo evidence used in manual assertion; gene expression analysis; high-throughput rna-seq evidence; high-throughput dna affinity purification (dap) sequencing). PMID 10692164, 11972787, 12029051, 12644490, 26279566, 10094691, 34824476
- trxC (promoter trxCp, sigma70): trxC, thioredoxin 2
    activator, site ctattgaataAAACAGATTGTTGTCTGgaacaatgtc at -35.0 from the transcription start; strong evidence (a person inferred or reviewed a computer inference of sequence function based on similarity to a consensus sequence.; binding of purified proteins; gene expression analysis; high-throughput dna affinity purification (dap) sequencing). PMID 10644706, 34824476
    activator, site ccaaagcctgCGACTATCATACCTATTgaataaaaca at -57.0 from the transcription start; confirmed evidence (a person inferred or reviewed a computer inference of sequence function based on similarity to a consensus sequence.; binding of purified proteins; inferred by a human based on computational evidence; chip-exo evidence used in manual assertion; gene expression analysis; high-throughput rna-seq evidence; high-throughput dna affinity purification (dap) sequencing). PMID 10644706, 26279566, 34824476
- ccp (promoter ccpp, sigma70): ccp, cytochrome c peroxidase
    activator, site ctatcttattGATAGTTTATATTCATGtaattgattg at -64.0 from the transcription start; strong evidence (a person inferred or reviewed a computer inference of sequence function based on similarity to a consensus sequence.; binding of purified proteins; high-throughput dna affinity purification (dap) sequencing). PMID 17464064, 34824476
    activator, site tgatctgggtAATAGGCACAGGCTATCttattgatag at -86.0 from the transcription start; confirmed evidence (automated inference based on similarity to consensus sequences; binding of purified proteins; inferred by a human based on computational evidence; chip-exo evidence used in manual assertion; high-throughput rna-seq evidence; high-throughput dna affinity purification (dap) sequencing). PMID 17464064, 26279566, 34824476
- katG (promoter katGp, sigma70): katG, catalase/hydroperoxidase HPI
    activator, site ccaacaatatGTAAGATCTCAACTATCgcatccgtgg at -66.0 from the transcription start; confirmed evidence (a person inferred or reviewed a computer inference of sequence function based on similarity to a consensus sequence.; binding of purified proteins; inferred by a human based on computational evidence; chip-exo evidence used in manual assertion; gene expression analysis; high-throughput rna-seq evidence; high-throughput dna affinity purification (dap) sequencing). PMID 11443092, 1730735, 2183352, 26279566, 2693740, 8087856, 34824476
    activator, site tgtgtatcgtAACGGTAACACTGTAGAggggagcaca at 2.0 from the transcription start; strong evidence (inferred by a human based on computational evidence; chip-exo evidence used in manual assertion; high-throughput rna-seq evidence). PMID 26279566
    activator, site ctatcgcatcCGTGGATTAATTCAATTataacttctc at -44.0 from the transcription start; strong evidence (a person inferred or reviewed a computer inference of sequence function based on similarity to a consensus sequence.; binding of purified proteins; gene expression analysis; high-throughput dna affinity purification (dap) sequencing). PMID 11443092, 1730735, 2183352, 2693740, 8087856, 34824476
- oxyR (promoter oxyRp, sigma70): oxyR, DNA-binding transcriptional dual regulator OxyR
    repressor, site tgatagggatAATCGTTCATTGCTATTctacctatcg at -18.0 from the transcription start; strong evidence (binding of purified proteins; a person inferred or reviewed a computer inference of sequence function based on similarity to a consensus sequence.; gene expression analysis; high-throughput dna affinity purification (dap) sequencing). PMID 1730735, 2471187, 7868602, 8087856, 34824476
    repressor, site ctattctaccTATCGCCATGAACTATCgtggcgatgg at 5.0 from the transcription start; confirmed evidence (inferred by a human based on computational evidence; chip-exo evidence used in manual assertion; binding of purified proteins; a person inferred or reviewed a computer inference of sequence function based on similarity to a consensus sequence.; high-throughput rna-seq evidence; gene expression analysis; high-throughput dna affinity purification (dap) sequencing). PMID 1730735, 2471187, 26279566, 7868602, 34824476, 8087856
- oxyS (promoter oxySp, sigma70): oxyS, small regulatory RNA OxyS
    activator, site cgataggtagAATAGCAATGAACGATTatccctatca at -45.0 from the transcription start; strong evidence (binding of purified proteins; a person inferred or reviewed a computer inference of sequence function based on similarity to a consensus sequence.; gene expression analysis; high-throughput dna affinity purification (dap) sequencing). PMID 7868602, 8087856, 34824476
    activator, site ccatcgccacGATAGTTCATGGCGATAggtagaatag at -67.0 from the transcription start; confirmed evidence (inferred by a human based on computational evidence; chip-exo evidence used in manual assertion; binding of purified proteins; a person inferred or reviewed a computer inference of sequence function based on similarity to a consensus sequence.; high-throughput rna-seq evidence; gene expression analysis; high-throughput dna affinity purification (dap) sequencing). PMID 26279566, 7868602, 8087856, 34824476
- hcp-hcr-poxB (promoter hcpp1): hcp, protein S-nitrosylase; hcr, NADH oxidoreductase; poxB, pyruvate oxidase
    activator; strong evidence (binding of purified proteins; gene expression analysis). PMID 22539721
- ychF (promoter ychFp, sigma70): ychF, redox-responsive ATPase YchF
    repressor, site aataggcaaaGTTATTTCCATTTCTGCaatctgttag at 9.5 from the transcription start; strong evidence (a person inferred or reviewed a computer inference of sequence function based on similarity to a consensus sequence.; binding of purified proteins). PMID 23139412
    repressor, site tctgcaatctGTTAGCAATAACAGGTTgattattaag at 31.5 from the transcription start; strong evidence (a person inferred or reviewed a computer inference of sequence function based on similarity to a consensus sequence.; binding of purified proteins). PMID 23139412
- znuCB (promoter znuCp, sigma70): znuC, Zn2+ ABC transporter ATP binding subunit; znuB, Zn2+ ABC transporter membrane subunit
    activator, site cgaccaataaTCGTAATGAATATGAGAagtgtgatat at -27.5 from the transcription start; strong evidence (inferred by a human based on computational evidence; chip-exo evidence used in manual assertion; high-throughput rna-seq evidence). PMID 26279566
- znuA (promoter znuAp, sigma38): znuA, Zn2+ ABC transporter periplasmic binding protein
    activator, site atatcacactTCTCATATTCATTACGAttattggtcg at 55.5 from the transcription start; strong evidence (inferred by a human based on computational evidence; chip-exo evidence used in manual assertion; high-throughput rna-seq evidence). PMID 26279566
- zinT (promoter zinTp, sigma70): zinT, metal-binding protein ZinT
    activator, site tatacattaaCTCTGGAGGAAACTGTTttggcgattc at 21.5 from the transcription start; strong evidence (inferred by a human based on computational evidence; chip-exo evidence used in manual assertion; high-throughput rna-seq evidence). PMID 26279566
- metR (promoter metRp1): metR, DNA-binding transcriptional dual regulator MetR
    activator, site taattggcggTTACTGTATATTCCTCAagcgcaaatt at -5.0 from the transcription start; strong evidence (inferred by a human based on computational evidence; chip-exo evidence used in manual assertion; high-throughput rna-seq evidence). PMID 26279566
- metE (promoter metEp): metE, cobalamin-independent homocysteine transmethylase
    activator, site cttcacttcgGCATGAATAATTTGCGCttgaggaata at -42.0 from the transcription start; strong evidence (inferred by a human based on computational evidence; chip-exo evidence used in manual assertion; high-throughput rna-seq evidence). PMID 26279566
- yjjZ (promoter yjjZp, sigma70): yjjZ, DUF1435 domain-containing protein YjjZ
    activator, site taatcatagcGATAGGTTTACCCGATAgcaagggatt at -62.0 from the transcription start; confirmed evidence (a person inferred or reviewed a computer inference of sequence function based on similarity to a consensus sequence.; binding of purified proteins; inferred by a human based on computational evidence; chip-exo evidence used in manual assertion; gene expression analysis; high-throughput rna-seq evidence; high-throughput dna affinity purification (dap) sequencing). PMID 11443092, 26279566, 34824476
- elaB (promoter elaBp, sigma38): elaB, tail-anchored inner membrane protein ElaB
    activator, site acattgggatGGCACGCGAGGTAATTCAGGCGTAATCAACAACCCTTGTCTATAGTtagtgacagg at -31.0 from the transcription start; confirmed evidence (a person inferred or reviewed a computer inference of sequence function based on similarity to a consensus sequence.; binding of purified proteins; site mutation; gene expression analysis). PMID 30656833
    repressor, site acattgggatGGCACGCGAGGTAATTCAGGCGTAATCAACAACCCTTGTCTATAGTtagtgacagg at -31.0 from the transcription start; confirmed evidence (a person inferred or reviewed a computer inference of sequence function based on similarity to a consensus sequence.; binding of purified proteins; site mutation; gene expression analysis). PMID 30656833
- dps (promoter dpsp2, sigma38): dps, DNA protection during starvation protein
    activator, site tagcggaacaCATAGCCGGTGCTATACttaatctcgt at -17.0 from the transcription start; strong evidence (inferred by a human based on computational evidence; chip-exo evidence used in manual assertion; high-throughput rna-seq evidence). PMID 26279566
    activator, site ttgtttttcaCGCTTGTTACCACTATTagtgtgatag at -66.0 from the transcription start; weak evidence (a person inferred or reviewed a computer inference of sequence function based on similarity to a consensus sequence.; high-throughput dna affinity purification (dap) sequencing). PMID 34824476, 7984106
    activator, site ctattagtgtGATAGGAACAGCCAGAAtagcggaaca at -44.0 from the transcription start; weak evidence (a person inferred or reviewed a computer inference of sequence function based on similarity to a consensus sequence.; high-throughput dna affinity purification (dap) sequencing). PMID 34824476, 7984106
- gor (promoter gorp2, sigma38): gor, glutathione reductase (NADPH)
    activator; weak evidence (gene expression analysis). PMID 8593953
- oxyR (promoter oxyRp2, sigma38): oxyR, DNA-binding transcriptional dual regulator OxyR
    repressor, site ctattctaccTATCGCCATGAACTATCgtggcgatgg at 5.0 from the transcription start; confirmed evidence (inferred by a human based on computational evidence; chip-exo evidence used in manual assertion; binding of purified proteins; a person inferred or reviewed a computer inference of sequence function based on similarity to a consensus sequence.; high-throughput rna-seq evidence; gene expression analysis; high-throughput dna affinity purification (dap) sequencing). PMID 1730735, 2471187, 26279566, 7868602, 34824476, 8087856
    repressor, site tgatagggatAATCGTTCATTGCTATTctacctatcg at -18.0 from the transcription start; strong evidence (binding of purified proteins; a person inferred or reviewed a computer inference of sequence function based on similarity to a consensus sequence.; gene expression analysis; high-throughput dna affinity purification (dap) sequencing). PMID 1730735, 2471187, 7868602, 8087856, 34824476
- hemF (promoter hemFp3): hemF, coproporphyrinogen III oxidase
    activator; weak evidence (gene expression analysis). PMID 25664592
- xthA: xthA, exodeoxyribonuclease III
    activator; strong evidence (binding of purified proteins; gene expression analysis). PMID 34942039
- gor (promoter gorp, sigma70): gor, glutathione reductase (NADPH)
    activator; weak evidence (gene expression analysis). PMID 8593953
